Organism: Homo sapiens
Source: CORUM
Cell line: HEK 293T cells
Purification: affinity chromatography technology
Reference: PMID 19376773

Subunits (2):
- GNB5 (G protein subunit beta 5): Guanine nucleotide-binding protein subunit beta-5
- CCT5 (chaperonin containing TCP1 subunit 5): T-complex protein 1 subunit epsilon

Complex: CCT5-GNB5 complex
Synonyms: GNB5-CCT5 complex
Functions: regulation of G protein-coupled receptor signaling pathway
